A lipid-related gene of Caenorhabditis elegans (LIPID MAPS Proteome Database).

Catalytic Activity: A ceramide + a phosphatidylcholine = a sphingomyelin + a 1,2-diacyl-sn-glycerol.
Function: Sphingomyelin synthases synthesize the sphingolipid, sphingomyelin, through transfer of the phosphatidyl head group, phosphatidylcholine, on to the primary hydroxyl of ceramide. The reaction is bidirectional depending on the respective levels of the sphingolipid and ceramide.
Pathway: Lipid metabolism; sphingolipid metabolism.
Similarity: Belongs to the sphingomyelin synthase family.
Subcellular Location: Membrane ; Multi-pass membrane protein .
GO function: ceramide cholinephosphotransferase activity (ISS); sphingomyelin synthase activity (ISS)
GO process: sphingomyelin biosynthetic process (ISS)
GO component: integral component of membrane (NAS)
Domains: Sphingomyelin synthase-like domain

Name of this entry: sms-2, Protein SMS-2 (Caenorhabditis elegans).